Possible Homo sapiens genes, matched automatically to the figure's text: ATF4, SMAD4, LEF1, LRRFIP2, STMN1, CTCF, PKIA, CCR7, ABLIM1

Caption: During the aging process, ATF4 and STMN1 are involved in the MAPK signaling pathway, and SMAD4, LEF1, and LRRFIP2 play key roles in the Wnt signaling pathway. Since these genetic and epigenetic regulation observed cannot overcome the dysfunction due to accumulated genetic mutations during the aging process, the transcription factor ATF4 can be activated and LEF1 can be inhibited by a wide variety of stress signals, including the MAPK and Wnt signaling pathways. This results in deregulation of various cellular responses, including cell cycle, apoptosis, metabolism, cell communication, cell transport, biological regulation, and response to stimulus. In this figure, the light blue blocks represent the proteins involved in the indicated pathways, the deep green nodes represent the TFs, the deep blue blocks represent the TFs target genes, the light green nodes represent the miRNAs, the red nodes represent DNA methylation of genes, the yellow nodes represent the mutation of genes, arrows represent activation of proteins, and the link represents interaction between these two proteins.
Paper: Investigating the specific core genetic-and-epigenetic networks of cellular mechanisms involved in human aging in peripheral blood mononuclear cells. Cheng-Wei Li, et al. Oncotarget. 2016 Feb 23;7(8):8556-8579. PMC4890987, F13
Pathway figure: Investigating the specific core genetic-and-epigenetic networks of cellular mechanisms involved in human aging in peripheral blood mononuclear cells
